free phenylpropanoid acid biosynthesis

Source: MetaCyc pathway diagram

Processes:
1. 4-coumarate + H+ + NADPH + O2 => NADP+ + H2O + trans-caffeate
   catalysed by: C3H [endoplasmic reticulum]
2. trans-caffeate + SAM => SAH + ferulate + H+
   catalysed by: caffeate O-methyltransferase; furaneol O-methyltransferase; COMT; phenylpropanoid/flavonoid O-methyltransferase (needs or is activated by Co2+, Zn2+, Ca2+, Mg2+) (inhibited by Cu2+); caffeate 3-O-methyltransferase
3. NADPH + O2 + H+ + ferulate => NADP+ + 5-hydroxyferulate + H2O
   catalysed by: Fah1
4. SAM + 5-hydroxyferulate => H+ + SAH + sinapate

Identifier: PWY-2181
